a 1-O-alkyl-2-acetyl-sn-glycero-3-phosphocholine + 1-hexadecanoyl-sn-glycero-3-phosphocholine = 1-hexadecanoyl-2-acetyl-sn-glycero-3-phosphocholine + a 1-O-alkyl-sn-glycero-3-phosphocholine
Rhea reaction RHEA:53636

Left side:
- a 1-O-alkyl-2-acetyl-sn-glycero-3-phosphocholine [2-acetyl-1-alkyl-sn-glycero-3-phosphocholine]: CHEBI:36707; formula C10H21NO7PR, charge 0; SMILES *OC[C@H](COP(=O)([O-])OCC[N+](C)(C)C)OC(C)=O
- 1-hexadecanoyl-sn-glycero-3-phosphocholine: CHEBI:72998; formula C24H50NO7P, charge 0; SMILES CCCCCCCCCCCCCCCC(=O)OC[C@@H](O)COP(=O)([O-])OCC[N+](C)(C)C
Right side:
- 1-hexadecanoyl-2-acetyl-sn-glycero-3-phosphocholine [1-palmitoyl-2-acetyl-sn-glycero-3-phosphocholine]: CHEBI:75219; formula C26H52NO8P, charge 0; SMILES CCCCCCCCCCCCCCCC(=O)OC[C@H](COP(=O)([O-])OCC[N+](C)(C)C)OC(C)=O
- a 1-O-alkyl-sn-glycero-3-phosphocholine [1-alkyl-sn-glycero-3-phosphocholine]: CHEBI:30909; formula C8H19NO6PR, charge 0; SMILES *OC[C@@H](O)COP(=O)([O-])OCC[N+](C)(C)C
Reaction SMILES (left to right): *OC[C@H](COP(=O)([O-])OCC[N+](C)(C)C)OC(C)=O.CCCCCCCCCCCCCCCC(=O)OC[C@@H](O)COP(=O)([O-])OCC[N+](C)(C)C>>CCCCCCCCCCCCCCCC(=O)OC[C@H](COP(=O)([O-])OCC[N+](C)(C)C)OC(C)=O.*OC[C@@H](O)COP(=O)([O-])OCC[N+](C)(C)C
Status: approved, chemically balanced.

Enzymes curated in Swiss-Prot (5 proteins, 5 organisms):
- Homo sapiens (Human): LCAT, Phosphatidylcholine-sterol acyltransferase (P04180; physiological direction left-to-right; experimental; PMID:8016111)
- Mus musculus (Mouse): Lcat, Phosphatidylcholine-sterol acyltransferase (P16301; physiological direction left-to-right; by similarity)
- Oryctolagus cuniculus (Rabbit): LCAT, Phosphatidylcholine-sterol acyltransferase (P53761; physiological direction left-to-right; by similarity)
- Rattus norvegicus (Rat): Lcat, Phosphatidylcholine-sterol acyltransferase (P18424; physiological direction left-to-right; by similarity)
- Sus scrofa (Pig): LCAT, Phosphatidylcholine-sterol acyltransferase (P30930; physiological direction left-to-right; by similarity)

Literature: PMID:8016111
